Transcription factor: FOXP1 (forkhead box P1)
Species: Homo sapiens
Database: TRRUST v2
Content: regulatory links found by sentence-based text mining and checked by hand

Repressed targets (1):
- KLK3 (kallikrein related peptidase 3): PMID 18640093

Targets, direction not stated (2):
- RAG1 (recombination activating 1): PMID 21655267
- HIP1R (huntingtin interacting protein 1 related): PMID 23884370
